S1P3 receptor
Class: G protein-coupled receptor
Family: Lysophospholipid (S1P) receptors
Genes: human S1PR3; mouse S1pr3; rat S1pr3

Ligands:
- Endogenous: sphingosine 1-phosphate (agonist; pEC50 8.6; mouse; PMID 14732717)
- Endogenous: sphingosine 1-phosphate (agonist; pEC50 8.4-9.8; human; PMID 11705398, 17114004, 11967257)
- Endogenous: sphingosine 1-phosphate (agonist; pKd 7.6-9.6; human; PMID 10446161, 9988698, 17170199)
- Approved drug: ozanimod (agonist; pEC50 5.0; human; PMID 26990079)
- Approved drug: ponesimod (agonist; pIC50 5.7; human; PMID 20446681)
- Approved drug: siponimod (agonist; pEC50 5.3; human; PMID 24900670)
- (S)-FTY720-phosphate (agonist; pEC50 8.5; human; PMID 17114004)
- AFD(R) (agonist; pEC50 7.8-9.4; human; PMID 11967257)
- ASP4058 (agonist; pEC50 6.0; human; PMID 25347187)
- AUY954 (agonist; pEC50 5.9-6.0; mouse; PMID 17114004, 17113298)
- CYM-5541 (agonist, selective; human; PMID 22971058)
- VPC12249 (agonist; pEC50 6.5; human; PMID 17113298)
- compound 26 [PMID: 16190743] (agonist, selective; pIC50 4.9; human; PMID 16190743)
- compound 43 [PMID: 26751273] (agonist; pEC50 5.1; human; PMID 26751273)
- fingolimod-phosphate (agonist; pIC50 8.3; human; PMID 11967257, 14747617)
- fingolimod-phosphate (agonist; pEC50 7.8-9.4; human; PMID 11967257, 14747617)
- mocravimod-phosphate (agonist, partial agonist; pEC50 6.0; rat; PMID 17006328)
- proximod (agonist; pEC50 6.0; human)
- proximod (agonist; pEC50 5.0; human; PMID 27068143)
- CYM-5541 (allosteric modulator, positive; pA2 8.5; human; PMID 26494861)
- SPM-354 (antagonist, selective; pA2 9.3; human; PMID 26494861)
- TY-52156 (antagonist, selective; pKi 7.0; human; PMID 20097776)
- VPC03090-P (antagonist; pKi 7.2-7.3; human; PMID 21632869)
- VPC23019 (antagonist; pKi 5.9; human; PMID 15590668)
- VPC44116 (antagonist; pKi 6.5; human; PMID 17113298)

Rank order of potency: sphingosine 1-phosphate > dihydrosphingosine 1-phosphate (Human)
Rank order of potency: sphingosine 1-phosphate > dihydrosphingosine 1-phosphate (Mouse)
Rank order of potency: sphingosine 1-phosphate > dihydrosphingosine 1-phosphate (None)